Reaction: uridine + dTTP = UMP + dTDP + H(+)
Mass and charge balanced.
Compounds:
- uridine (MNXM1103104; chebi:16704), C9H12N2O6, charge 0, SMILES O=C1C=CN([C@@H]2O[C@H](CO)[C@@H](O)[C@H]2O)C(=O)N1
- dTTP (MNXM394; chebi:37568), C10H13N2O14P3, charge -4, SMILES CC1=CN([C@H]2C[C@H](O)[C@@H](COP(=O)([O-])OP(=O)([O-])OP(=O)([O-])[O-])O2)C(=O)NC1=O
- UMP (MNXM1104823; chebi:57865), C9H11N2O9P, charge -2, SMILES O=C1C=CN([C@@H]2O[C@H](COP(=O)([O-])[O-])[C@@H](O)[C@H]2O)C(=O)N1
- dTDP (MNXM152; chebi:58369), C10H13N2O11P2, charge -3, SMILES CC1=CN([C@H]2C[C@H](O)[C@@H](COP(=O)([O-])OP(=O)([O-])[O-])O2)C(=O)NC1=O
- H(+) (MNXM1; mnx:PROTON), H, charge 1, SMILES [H+]

The same reaction in each source database:
- BiGG: DTDP C10H13N2O11P2 + H+ + UMP C9H11N2O9P = DTTP C10H13N2O14P3 + Uridine
- BiGG: DTDP C10H13N2O11P2 + UMP C9H11N2O9P = DTTP C10H13N2O14P3 + Uridine
- ModelSEED: Uridine + TTP = H+ + UMP + dTDP
- VMH: dTTP + Uridine => h + UMP + dTDP

Names: DTTP:uridine 5'-phosphotransferase; DTTP uridine 5'-phosphotransferase; dTTP:uridine 5'-phosphotransferase; R02097; uridine/cytidine kinase
EC numbers: 2.7.1.48 (uridine/cytidine kinase)
Source identifiers: BiGG DTTUP, BiGG DTUPP, ModelSEED rxn01516, VMH URIK9
MetaNetX MNXR190950
